a 6-O-sulfo-N-acetyl-beta-D-glucosaminyl-(1->3)-beta-D-galactosyl-(1->4)-N-acetyl-beta-D-glucosaminyl derivative + UDP-alpha-D-galactose = a beta-D-galactosyl-(1->4)-6-O-sulfo-N-acetyl-beta-D-glucosaminyl-(1->3)-beta-D-galactosyl-(1->4)-N-acetyl-beta-D-glucosaminyl derivative + UDP + H(+)
Rhea reaction RHEA:82915

Left side:
- a 6-O-sulfo-N-acetyl-beta-D-glucosaminyl-(1->3)-beta-D-galactosyl-(1->4)-N-acetyl-beta-D-glucosaminyl derivative [6-O-sulfo-N-acetyl-β-D-glucosaminyl-(1→3)-β-D-galactosyl-(1→4)-N-acetyl-β-D-glucosaminide(1−)]: CHEBI:232697; formula C22H36N2O19SR, charge -1; SMILES *O[C@@H]1O[C@H](CO)[C@@H](O[C@@H]2O[C@H](CO)[C@H](O)[C@H](O[C@@H]3O[C@H](COS(=O)(=O)[O-])[C@@H](O)[C@H](O)[C@H]3NC(C)=O)[C@H]2O)[C@H](O)[C@H]1NC(C)=O
- UDP-alpha-D-galactose [UDP-α-D-galactose(2−)]: CHEBI:66914; formula C15H22N2O17P2, charge -2; SMILES O=c1ccn([C@@H]2O[C@H](COP(=O)([O-])OP(=O)([O-])O[C@H]3O[C@H](CO)[C@H](O)[C@H](O)[C@H]3O)[C@@H](O)[C@H]2O)c(=O)[nH]1
Right side:
- a beta-D-galactosyl-(1->4)-6-O-sulfo-N-acetyl-beta-D-glucosaminyl-(1->3)-beta-D-galactosyl-(1->4)-N-acetyl-beta-D-glucosaminyl derivative [β-D-galactosyl-(1→4)-6-O-sulfo-N-acetyl-β-D-glucosaminyl-(1→3)-β-D-galactosyl-(1→4)-N-acetyl-β-D-glucosaminide(1−)]: CHEBI:232698; formula C28H46N2O24SR, charge -1; SMILES *O[C@@H]1O[C@H](CO)[C@@H](O[C@@H]2O[C@H](CO)[C@H](O)[C@H](O[C@@H]3O[C@H](COS(=O)(=O)[O-])[C@@H](O[C@@H]4O[C@H](CO)[C@H](O)[C@H](O)[C@H]4O)[C@H](O)[C@H]3NC(C)=O)[C@H]2O)[C@H](O)[C@H]1NC(C)=O
- UDP [UDP(3−)]: CHEBI:58223; formula C9H11N2O12P2, charge -3; SMILES O=c1ccn([C@@H]2O[C@H](COP(=O)([O-])OP(=O)([O-])[O-])[C@@H](O)[C@H]2O)c(=O)[nH]1
- H(+) [hydron]: CHEBI:15378; formula H, charge 1; SMILES [H+]
Reaction SMILES (left to right): *O[C@@H]1O[C@H](CO)[C@@H](O[C@@H]2O[C@H](CO)[C@H](O)[C@H](O[C@@H]3O[C@H](COS(=O)(=O)[O-])[C@@H](O)[C@H](O)[C@H]3NC(C)=O)[C@H]2O)[C@H](O)[C@H]1NC(C)=O.O=C1C=CN([C@@H]2O[C@H](COP(=O)([O-])OP(=O)([O-])O[C@H]3O[C@H](CO)[C@H](O)[C@H](O)[C@H]3O)[C@@H](O)[C@H]2O)C(=O)N1>>*O[C@@H]1O[C@H](CO)[C@@H](O[C@@H]2O[C@H](CO)[C@H](O)[C@H](O[C@@H]3O[C@H](COS(=O)(=O)[O-])[C@@H](O[C@@H]4O[C@H](CO)[C@H](O)[C@H](O)[C@H]4O)[C@H](O)[C@H]3NC(C)=O)[C@H]2O)[C@H](O)[C@H]1NC(C)=O.O=C1C=CN([C@@H]2O[C@H](COP(=O)([O-])OP(=O)([O-])[O-])[C@@H](O)[C@H]2O)C(=O)N1.[H+]
Status: approved, chemically balanced.
General form of 1 reaction(s):
- an N(4)-{alpha-Neu5Ac-(2->6)-beta-D-Gal-(1->4)-beta-D-GlcNAc-(1->2)-alpha-D-Man-(1->3)-[6-O-sulfo-beta-D-GlcNAc-(1->3)-beta-D-Gal-(1->4)-beta-D-GlcNAc-(1->3)-beta-D-Gal-(1->4)-beta-D-GlcNAc-(1->2)-alpha-D-Man-(1->6)]-beta-D-Man-(1->4)-beta-D-GlcNAc-(1->4)-beta-D-GlcNAc}-L-asparaginyl-[protein] + UDP-alpha-D-galactose = an N(4)-{alpha-Neu5Ac-(2->6)-beta-D-Gal-(1->4)-beta-D-GlcNAc-(1->2)-alpha-D-Man-(1->3)-[beta-D-Gal-(1->4)-6-O-sulfo-beta-D-GlcNAc-(1->3)-beta-D-Gal-(1->4)-beta-D-GlcNAc-(1->3)-beta-D-Gal-(1->4)-beta-D-GlcNAc-(1->2)-alpha-D-Man-(1->6)]-beta-D-Man-(1->4)-beta-D-GlcNAc-(1->4)-beta-D-GlcNAc}-L-asparaginyl-[protein] + UDP + H(+) (RHEA:82979)

Literature: PMID:38034954
